Candidate Homo sapiens genes, from OCR of the figure and alias matching: TIAM1, RAC1, ERBB2
Candidate Mus musculus genes, from OCR of the figure and alias matching: Par3, Tiam1, Rac1, ras, Erbb2

Caption: Dual function model of Par3. The expression of Par3 is rarely observed at cell–cell contact sites during keratoacanthoma formation, while robust expression and localization of Par3 are strongly correlated with papilloma formation. Tiam1/Rac signaling can regulate the Par3 complex in keratinocytes, while the inhibitory function of Par3 on keratoacanthoma formation is not observed in Tiam1- and Rac1-deficient mice, indicating that Tiam/Rac signaling is crucial for Par3 function as a tumor repressor. A Par3–YAP complex is reported to regulate the Hippo–YAP pathway in a manner dependent on cell density and cell–cell contact. The dual function of Par3 is related to its synergistic effects with other oncogenes, such as Ras and ErbB2.
Paper: Dual Function of Par3 in Tumorigenesis. Tao Lv, et al. Front Oncol. 2022;12:915957. PMC9305838, F4
Pathway figure: Dual Function of Par3 in Tumorigenesis
